mtDNA acts as a DAMP to activate neuroinflammation
Mitochondrial-derived damage-associated molecular patterns amplify neuroinflammation in neurodegenerative diseases. Miao-miao Lin, et al. Acta Pharmacol Sin. 2022 Oct;43(10):2439-2447. PMC9525705, F1

Mitochondrial dysfunction causes mtDNA to flow into the cytoplasm and out of glia (the left cell). mtDNA in the cytoplasm is sensed by the cGAS-STING signaling pathway, which induces TBK1-IRF3-IFN signaling and promotes the expression of inflammatory factors. mtDNA in the cytoplasm can also activate the NLRP3 inflammasome and promote the expression of IL-18 and IL-1β by activating caspase-1. Extracellular mtDNA activates TLR9 on the endosomes of other glia (the right cell) to initiate nuclear transcription factor NF-κB signaling.

Candidate Homo sapiens genes, from OCR of the figure and alias matching: NLRP3, IRF3, IL1B, TLR9, TNF
Candidate Mus musculus genes, from OCR of the figure and alias matching: Nlrp3, Irf3, Tlr9, Tnf
